Curated model of A. baumannii ATCC 19606 (BioModels MODEL2406250008): Valine, leucine and isoleucine biosynthesis; rn01100 Metabolic pathways; rn01110 Biosynthesis of secondary metabolites; rn01210 2-Oxocarboxylic acid metabolism; rn01230 Biosynthesis of amino acids
Organism: Acinetobacter baumannii ATCC 19606 = CIP 70.34 = JCM 6841
2 reactions and 3 genes.

reaction | equation | compartment | EC | gene rule | PMID
R04441: (R)-2,3-Dihydroxy-3-methylbutanoate hydro-lyase | (R)-2,3-Dihydroxy-3-methylbutanoate → 3-Methyl-2-oxobutanoic acid + H2O | cytoplasm | 4.2.1.9 | PROKKA_02791 or PROKKA_01352 or PROKKA_02834 | -
R05070: (R)-2,3-Dihydroxy-3-methylpentanoate hydro-lyase | (R)-2,3-Dihydroxy-3-methylpentanoate → (S)-3-Methyl-2-oxopentanoic acid + H2O | cytoplasm | 4.2.1.9 | PROKKA_02791 or PROKKA_01352 or PROKKA_02834 | -

Genes: PROKKA_02791, PROKKA_01352, PROKKA_02834